Pathway figure: Regulation of TLR folding, trafficking, and cleavage
Paper: Molecular mechanisms of regulation of Toll-like receptor signaling. Cynthia A. Leifer, et al. J Leukoc Biol. 2016 Nov;100(5):927-941. PMC5069093, F1
Possible Homo sapiens genes, matched automatically to the figure's text: TLR4, MAL, MYD88, TLR8, TLR9, TLR7, UNC93B1, SCARB2, PIKFYVE

Caption: 1) TLRs are synthesized in the ER, and their correct folding requires gp96 and PRAT4A chaperones. 2) Surface TLRs follow traditional secretory pathways to access the cell surface. 3) Nucleic acid-sensing TLRs associate with UNC93B1, which itself associates with LRRC, and assists in trafficking to the early endosome. 4) Trafficking to endosomes in DCs depends on SCARB2, AP3, and PIKfyve to access the lysosome-related organelle. 5) Encounter with ligand in early endosomes or the lysosome-related organelle will elicit a signaling pathway, resulting in type I IFN production. In the early endosome, sTLR9 is generated that negatively regulates TLR9 signaling. 6) Surface TLR4 initiates signaling to the NF-κB pathway at the surface and upon internalization into the early endosome, reassembles a TRAM/TRIF complex on the TIR domain to elicit type I IFN production. 7) TLR9 trafficking from the early endosome to the lysosome depends on tyrosine 888 within a YNEL motif (single amino acids code). 8) Upon entry into this compartment, TLR9 and other nucleic acid-sensing TLRs are proteolytically cleaved by cathepsins and AEP to generate a mature form. 9) It is in this compartment that signaling leads to activation of the NF-κB pathway.
